A biochemical reaction

Equation:
9-Hydroxybenzo[a]pyrene + NADPH + Oxygen + H+ <=> 9-Hydroxybenzo[a]pyrene-4,5-oxide + NADP+ + H2O

Compounds:
- H2O (C00001, H2O)
- NADPH (C00005, C21H30N7O17P3)
- NADP+ (C00006, C21H29N7O17P3)
- Oxygen (C00007, O2)
- H+ (C00080, H)
- 9-Hydroxybenzo[a]pyrene (C14556, C20H12O)
- 9-Hydroxybenzo[a]pyrene-4,5-oxide (C14854, C20H12O2)

Substrate-product pairs:
- NADPH / NADP+ (RC00001)
- 9-Hydroxybenzo[a]pyrene / 9-Hydroxybenzo[a]pyrene-4,5-oxide (RC01444)

Pathways:
- Metabolism of xenobiotics by cytochrome P450 (map00980)

This reaction is 9-hydroxybenzo[a]pyrene,NADPH:oxygen oxidoreductase (RH-hydroxylating or -epoxidizing).
KEGG reaction R07087

Enzymes:
- unspecific monooxygenase (EC 1.14.14.1)
- (EC 1.14.14.-)

Orthologs:
- cytochrome P450 family 1 subfamily A1 (CYP1A1, K07408): human CYP1A1
- cytochrome P450 family 1 subfamily B1 (CYP1B1, K07410): human CYP1B1
- cytochrome P450 family 3 subfamily A4 (CYP3A4, K17689): human CYP3A4
- cytochrome P450 family 2 subfamily C9 (CYP2C9, K17719): human CYP2C9

Comment:
- CYP1A1, CYP1B1, CYP2C9, CYP3A4
